MNXR180311: TR_met1024_c_x

Reaction: Oxidized rubredoxin (MNXM739058) [side 1] = Oxidized rubredoxin (MNXM739058) [side 2]
Mass and charge balanced. Transport between compartments.
Compounds:
- Oxidized rubredoxin (MNXM739058; seedM:cpd11681)

The same reaction in each source database:
- ModelSEED rxn33421 (TR_met1024_c_x): Oxidized rubredoxin [inside] = Oxidized rubredoxin [outside]
